slc30a7 (ZFIN:ZDB-GENE-030131-5650)
Organism: Danio rerio
Type: Gene Ontology causal activity model

Annotated activities:
- slc30a7 acts causally upstream of or within zinc ion transport [sequence similarity: PMID 16500426]
- slc30a7 has zinc ion transmembrane transporter activity [sequence similarity: PMID 16500426]